FBXL5: pathway-derived functional interactions
Reactome functional interaction network. Organism: Homo sapiens.

- FBXL5 acts on [catalysis, same complex, shared input] UBE2A.
- FBXL5 acts on [catalysis] IREB2.
- FBXL5 acts on and is acted on by [catalysis, same complex, shared input] CCDC22, COMMD1, CUL1, DCUN1D3, RBX1, RPS27A, SKP1, UBA52, UBB, UBC.
- FBXL5 acts on and is acted on by [catalysis, shared input] BTRC, CCNF, DTX3L, FBXL12, FBXL13, FBXL14, FBXL15, FBXL16, FBXL18, FBXL19, FBXL20, FBXL21P, FBXL22, FBXL3, FBXL4, FBXL7, FBXL8, FBXO10, FBXO11, FBXO15, FBXO17, FBXO2, FBXO21, FBXO22, FBXO27, FBXO30, FBXO31, FBXO32, FBXO4, FBXO40, FBXO41, FBXO44, FBXO6, FBXO7, FBXO9, FBXW10, FBXW11, FBXW12, FBXW2, FBXW4, FBXW5, FBXW7, FBXW8, FBXW9, HECTD2, HERC5, HERC6, HUWE1, LMO7, LONRF1, MIB2, MYLIP, NEDD4L, RBBP6, RBCK1, RLIM, RNF114, RNF115, RNF144B, RNF19A, RNF19B, RNF213, RNF217, SIAH1, SIAH2, SKP2, SMURF2, SPSB1, TRIM21, TRIM36, TRIM69, TRIP12, UBR2, UNKL, WSB1, ZNRF1, ZNRF2.
- FBXL5 is acted on by [catalysis, inhibition, same complex, shared input] DCUN1D1, NEDD8, UBE2M.
- FBXL5 is acted on by [catalysis] COPS2, COPS3, COPS4, COPS5, COPS6, COPS7A, COPS7B, COPS8, GPS1.
- FBXL5 is functionally linked, without direction, to [same complex, shared input] CAND1.